Mouse-Aatf-antiapoptosis
Organism: Mus musculus
Type: Gene Ontology causal activity model

Activities:
1. endoplasmic reticulum unfolded protein response
   occurs in: type B pancreatic cell [PMID 19911006]
   negatively regulates (-) translation [author statement supported by traceable reference: PMID 19911006]
   positively regulates (+) ERAD pathway [author statement supported by traceable reference: PMID 19911006]

2. transcription coactivator activity, enabled by Aatf [direct assay: PMID 19911006]
   part of: endoplasmic reticulum unfolded protein response [PMID 19911006]
   directly positively regulates (+) step 5 (DNA-binding transcription activator activity, RNA polymerase II-specific) [direct assay: PMID 19911006]

3. activity of Xbp1 [direct assay: PMID 19911006]
   is causally upstream of, positive effect (+) step 4 (Wfs1 activity) [direct assay: PMID 19911006]

4. activity of Wfs1 [mutant phenotype: PMID 19911006]
   occurs in: type B pancreatic cell [PMID 19911006]
   part of: endoplasmic reticulum unfolded protein response [PMID 19911006]
   is causally upstream of, positive effect (+) step 5 (DNA-binding transcription activator activity, RNA polymerase II-specific) [mutant phenotype: PMID 19911006]

5. DNA-binding transcription activator activity, RNA polymerase II-specific
   has part: RNA polymerase II cis-regulatory region sequence-specific DNA binding [PMID 19911006]
   occurs in: nucleus (part of type B pancreatic cell) [PMID 19911006]
   part of: negative regulation of intrinsic apoptotic signaling pathway [PMID 19911006]; endoplasmic reticulum unfolded protein response [PMID 19911006]
   indirectly positively regulates (+) step 6 (Akt1 activity) [direct assay: PMID 19911006]

6. activity of Akt1 [mutant phenotype: PMID 19911006]
   part of: negative regulation of intrinsic apoptotic signaling pathway [PMID 19911006]

7. RNA polymerase II cis-regulatory region sequence-specific DNA binding, enabled by Stat3 [direct assay: PMID 15659653]
   occurs in: chromatin (part of nucleus (part of type B pancreatic cell)) [PMID 19911006]

8. endoplasmic reticulum unfolded protein response
   positively regulates (+) step 9 (protein folding) [author statement supported by traceable reference: PMID 19911006]

9. protein folding

10. negative regulation of intrinsic apoptotic signaling pathway
   negatively regulates (-) step 11 (intrinsic apoptotic signaling pathway) [direct assay, mutant phenotype: PMID 19911006]

11. intrinsic apoptotic signaling pathway
   occurs in: type B pancreatic cell [PMID 19911006]
Other statements:
- transcription regulator complex (made of Aatf, Stat3) [direct assay: PMID 19911006]

Gene products: Aatf, Akt1, Stat3, Wfs1, Xbp1